Source: MetaCyc pathway diagram

Processes:
1. benzoate + coenzyme A + ATP => diphosphate + benzoyl-CoA + AMP
   catalysed by: BadA (needs or is activated by Mg2+) (inhibited by benzoyl-CoA); benzoate-CoA ligase (anaerobic); HbaA; 3-hydroxybenzoate-CoA ligase / benzoate-CoA ligase; benzoate-CoA ligase; benzoate-CoA ligase (aerobic)
2. 3 malonyl-CoA + benzoyl-CoA + 3 H+ => 3 CO2 + 4 coenzyme A + 2,4,6-trihydroxybenzophenone
   catalysed by: benzophenone synthase
3. 2,4,6-trihydroxybenzophenone + NADPH + H+ + O2 => NADP+ + H2O + 2,3',4,6-tetrahydroxybenzophenone
   catalysed by: benzophenone-3'-hydroxylase (inhibited by CO, plumbagin)
4. ATP + 3-hydroxybenzoate + coenzyme A => 3-hydroxybenzoyl-CoA + diphosphate + AMP
   catalysed by: 3-hydroxybenzoate-Coenzyme A ligase (needs or is activated by Mg2+, Mn2+) (inhibited by Ca2+); 3-hydroxybenzoate-CoA ligase / benzoate-CoA ligase
5. 3-hydroxybenzoyl-CoA + 3 malonyl-CoA + 3 H+ => 4 coenzyme A + 3 CO2 + 2,3',4,6-tetrahydroxybenzophenone
   catalysed by: benzophenone synthase
6. NADPH + O2 + 2,3',4,6-tetrahydroxybenzophenone => 1,3,5-trihydroxyxanthone + 2 H2O + NADP+
   catalysed by: xanthone synthase (inhibited by plumbagin, CO)
7. NADPH + H+ + O2 + 1,3,5-trihydroxyxanthone => 1,3,5,6-tetrahydroxyxanthone + H2O + NADP+
   catalysed by: xanthone-6-hydroxylase (needs or is activated by tetcyclacis) (inhibited by plumbagin, CO)
8. 2,3',4,6-tetrahydroxybenzophenone + O2 + NADPH => NADP+ + 1,3,7-trihydroxyxanthone + 2 H2O
   catalysed by: xanthone synthase (inhibited by CO, plumbagin)
9. H+ + NADPH + 1,3,7-trihydroxyxanthone + O2 => 1,3,6,7-tetrahydroxyxanthone + NADP+ + H2O
   catalysed by: xanthone-6-hydroxylase (inhibited by tetcyclacis, CO, plumbagin)
10. H+ + NADPH + 1,3,5-trihydroxyxanthone + O2 => H2O + 1,3,5,8-tetrahydroxyxanthone + NADP+

This is the pathway superpathway of tetrahydroxyxanthone biosynthesis

Identifier: PWY-13
